Level of organisation: Tissue
Organ: serum
Component: object thyroxine (CHEBI:30660), action decreased
Taxa (evidence): rat, mouse

Name: Decrease, Serum thyroid hormone (T4/T3)
Key event 771, AOP-Wiki

Part of:
- Thyroid peroxidase (TPO) inhibition leads to periventricular heterotopia formation in the developing rat brain (AOP 402, as key event)